Class: catalytic receptor

Ligands:
1. Approved drug: zilurgisertib (inhibitor, inhibition; pIC50 6.0; human)
2. K02288 (inhibitor, inhibition; pIC50 7.5; human; PMID 34780900)
3. LDN-214117 (inhibitor, inhibition; pIC50 5.9; human; PMID 25101911)
4. ML347 (inhibitor, inhibition; pIC50 5.0; human; PMID 23639540)
5. compound 13a [PMID: 23639540] (inhibitor, inhibition, non-selective; pIC50 8.0; human; PMID 23639540)
6. compound 13d [PMID: 23639540] (inhibitor, inhibition; pIC50 8.3; human; PMID 23639540)
7. compound 13r [PMID: 23639540] (inhibitor, inhibition, non-selective; pIC50 8.3; human; PMID 23639540)

Target: bone morphogenetic protein receptor type IA
Family: Type I receptor serine/threonine kinases
Genes: human BMPR1A; mouse Bmpr1a; rat Bmpr1a